Organism: Bacillus subtilis 168
Source: SubtiWiki

Genes in order:
1. acuA (BSU_29690): Gcn5-related N-acetyltransferase
2. acuB (BSU_29700): unknown
3. acuC (BSU_29710): AcsA deacetylase

Repressed by: ccpA
Sigma factor: sigA

Operon: acuA to acuC operon
